A KEGG organism pathway
Organism: Homo sapiens (human) (Eukaryotes > Animals > Mammals > Primates)

Interactions and regulation:
  Key: -> activation, -| inhibition, => induced expression, =| repressed expression, --- binding, -+- dissociation, ..> indirect effect, -/- lost interaction, ... state change.
  AMFR -> the complex of RPS27A group (RPS27A, UBA52, UBB, UBC) + FKBP8 group (FKBP8, RHOT1, MFN1, RHOT2, TOMM70, MFN2) (ubiquitination)
  SMURF1/SMURF2 -> the complex of RPS27A group + FKBP8 group (ubiquitination)
  TRAF2 -> the complex of RPS27A group + FKBP8 group (ubiquitination)
  MARCHF5 -> the complex of RPS27A group + FKBP8 group (ubiquitination)
  AMBRA1 -> PINK1; HUWE1
  PINK1 -> BCL2L1 (phosphorylation)
  BCL2L1 -| PGAM5
  PGAM5 -| FUNDC1 (dephosphorylation)
  FUNDC1 --- GABARAP group (GABARAP, GABARAPL2, GABARAPL1, MAP1LC3BP1, MAP1LC3C, MAP1LC3B2, MAP1LC3B, MAP1LC3A)
  HUWE1 -> the complex of RPS27A group + FKBP8 group (ubiquitination)
  the complex of PINK1 + TOMM40/TOMM40L + TOMM70 + TOMM20L/TOMM20 + TOMM7/107986346 [TOM7] -> SIAH1; ARIH1; BECN2/BECN1
  the complex of PINK1 + TOMM40/TOMM40L + TOMM70 + TOMM20L/TOMM20 + TOMM7/107986346 [TOM7] -> PRKN (phosphorylation)
  ARIH1 -> the complex of RPS27A group + FKBP8 group (ubiquitination)
  SIAH1 -> the complex of RPS27A group + FKBP8 group (ubiquitination)
  PRKN -> the complex of RPS27A group + FKBP8 group (ubiquitination)
  PRKN -| MFN2
  MFN2 --- OPA1
  MUL1 -> the complex of RPS27A group + FKBP8 group (ubiquitination)
  TBK1 -> SQSTM1; CALCOCO2; OPTN (phosphorylation)
  CALCOCO2 --- GABARAP group
  SQSTM1 --- GABARAP group
  OPTN --- GABARAP group
  USP8 -> PRKN
  USP15 -| FKBP8 group
  FKBP8 group --- TAX1BP1; SQSTM1; CALCOCO2; OPTN; NBR1
  TAX1BP1 --- GABARAP group
  NBR1 --- GABARAP group
  USP30 -| FKBP8 group
  CSNK2A1 group (CSNK2A1, CSNK2A2, CSNK2B, CSNK2A3) -| FUNDC1 (phosphorylation)
  SRC -| FUNDC1 (phosphorylation)
  ULK1 -> FUNDC1; BNIP3; BNIP3L (phosphorylation)
  BNIP3L --- GABARAP group
  BNIP3 --- GABARAP group
  EIF2AK3 phosphorylates EIF2S1
  EIF2S1 -> ATF4
  ATF4 => PRKN
  RRAS2 group (RRAS2, MRAS, HRAS, KRAS, NRAS, RRAS) -> HIF1A (indirect effect)
  HIF1A => BNIP3; BNIP3L
  MAPK8/MAPK9/MAPK10 -> JUN (phosphorylation)
  E2F1 => BNIP3
  RELA =| BNIP3
  BCL2L13 --- GABARAP group
  FKBP8 --- GABARAP group
  MUL1 --- GABARAP group
  SAMM50 --- GABARAP group
  PHB2 --- GABARAP group
  NLRX1 --- GABARAP group
  MTX2/MTX3/MTX1 --- GABARAP group
  FOXO3 -> CITED2
  CITED2 =| BNIP3L
  SP1 => BNIP3L
  TP53 => BNIP3L
  RABGEF1 -> RAB5A/RAB5B/RAB5C
  the complex of MON1B/MON1A + CCZ1B/CCZ1 -> RAB7B/RAB7A
  PRKN -> MITF; TFEB; TFE3 (indirect effect)
  FIS1 -> TBC1D15/TBC1D17
  TBC1D15/TBC1D17 -> RAB7B/RAB7A

Genes:
  HUWE1 (10075): HECT, UBA and WWE domain containing E3 ubiquitin protein ligase 1 [K10592; EC 2.3.2.26]
  OPTN (10133): optineurin [K19946]
  CALCOCO2 (10241): calcium binding and coiled-coil domain 2 [K21348]
  CITED2 (10370): Cbp/p300 interacting transactivator with Glu/Asp rich carboxy-terminal domain 2 [K21361]
  TOMM40 (10452): translocase of outer mitochondrial membrane 40 [K11518]
  MTX2 (10651): metaxin 2 [K17776]
  107986346: mitochondrial import receptor subunit TOM7 homolog [K17771]
  PHB2 (11331): prohibitin 2 [K17081]
  GABARAP (11337): GABA type A receptor-associated protein [K08341]
  GABARAPL2 (11345): GABA type A receptor associated protein like 2 [K08341]
  FUNDC1 (139341): FUN14 domain containing 1 [K17986]
  CSNK2A1 (1457): casein kinase 2 alpha 1 [K03097; EC 2.7.11.1]
  CSNK2A2 (1459): casein kinase 2 alpha 2 [K03097; EC 2.7.11.1]
  CSNK2B (1460): casein kinase 2 beta [K03115]
  E2F1 (1869): E2F transcription factor 1 [K17454]
  PGAM5 (192111): PGAM family member 5, mitochondrial serine/threonine protein phosphatase [K15637; EC 3.1.3.16]
  EIF2S1 (1965): eukaryotic translation initiation factor 2 subunit alpha [K03237]
  CCZ1B (221960): CCZ1B vacuolar protein trafficking and biogenesis associated [K27045]
  RRAS2 (22800): RAS related 2 [K07830]
  MRAS (22808): muscle RAS oncogene homolog [K07831]
  MON1B (22879): MON1 vesicular trafficking associated B [K20195]
  FOXO3 (2309): forkhead box O3 [K09408]
  GABARAPL1 (23710): GABA type A receptor associated protein like 1 [K08341]
  FKBP8 (23770): FKBP prolyl isomerase 8 [K09574; EC 5.2.1.8]
  BCL2L13 (23786): BCL2 like 13 [K15485]
  SAMM50 (25813): SAMM50 sorting and assembly machinery component [K07277]
  ARIH1 (25820): ariadne RBR E3 ubiquitin protein ligase 1 [K11968; EC 2.3.2.31]
  AMFR (267): autocrine motility factor receptor [K10636; EC 2.3.2.36]
  RABGEF1 (27342): RAB guanine nucleotide exchange factor 1 [K20131]
  CSNK2A3 (283106): casein kinase 2 alpha 3 [K03097; EC 2.7.11.1]
  ATG9B (285973): autophagy related 9B [K17907]
  TBK1 (29110): TANK binding kinase 1 [K05410; EC 2.7.11.10]
  HIF1A (3091): hypoxia inducible factor 1 subunit alpha [K08268]
  HRAS (3265): HRas proto-oncogene, GTPase [K02833]
  RAB7B (338382): RAB7B, member RAS oncogene family [K07898]
  MTX3 (345778): metaxin 3 [K17776]
  JUN (3725): Jun proto-oncogene, AP-1 transcription factor subunit [K04448]
  KRAS (3845): KRAS proto-oncogene, GTPase [K07827]
  TOMM20L (387990): translocase of outer mitochondrial membrane 20 like [K17770]
  MAP1LC3BP1 (392288): microtubule associated protein 1 light chain 3 beta pseudogene 1 [K10435]
  NBR1 (4077): NBR1 autophagy cargo receptor [K17987]
  MITF (4286): melanocyte inducing transcription factor [K09455]
  MAP1LC3C (440738): microtubule associated protein 1 light chain 3 gamma [K10435]
  BECN2 (441925): beclin 2 [K08334]
  MTX1 (4580): metaxin 1 [K17776]
  ATF4 (468): activating transcription factor 4 [K04374]
  NRAS (4893): NRAS proto-oncogene, GTPase [K07828]
  OPA1 (4976): OPA1 mitochondrial dynamin like GTPase [K17079; EC 3.6.5.5]
  PRKN (5071): parkin RBR E3 ubiquitin protein ligase [K04556; EC 2.3.2.31]
  FIS1 (51024): fission, mitochondrial 1 [K17969]
  CCZ1 (51622): CCZ1 vacuolar protein trafficking and biogenesis associated [K27045]
  TOMM7 (54543): translocase of outer mitochondrial membrane 7 [K17771]
  MARCHF5 (54708): membrane associated ring-CH-type finger 5 [K10660; EC 2.3.2.27]
  RHOT1 (55288): ras homolog family member T1 [K07870; EC 3.6.5.-]
  AMBRA1 (55626): autophagy and beclin 1 regulator 1 [K17985]
  MFN1 (55669): mitofusin 1 [K21356; EC 3.6.5.-]
  MAPK8 (5599): mitogen-activated protein kinase 8 [K04440; EC 2.7.11.24]
  MAPK9 (5601): mitogen-activated protein kinase 9 [K04440; EC 2.7.11.24]
  MAPK10 (5602): mitogen-activated protein kinase 10 [K04440; EC 2.7.11.24]
  SMURF1 (57154): SMAD specific E3 ubiquitin protein ligase 1 [K04678; EC 2.3.2.26]
  RAB5A (5868): RAB5A, member RAS oncogene family [K07887]
  RAB5B (5869): RAB5B, member RAS oncogene family [K07888]
  RAB5C (5878): RAB5C, member RAS oncogene family [K07889]
  RELA (5970): RELA proto-oncogene, NF-kB subunit [K04735]
  BCL2L1 (598): BCL2 like 1 [K04570]
  RPS27A (6233): ribosomal protein S27a [K02977]
  RRAS (6237): RAS related [K07829]
  MAP1LC3B2 (643246): microtubule associated protein 1 light chain 3 beta 2 [K10435]
  SMURF2 (64750): SMAD specific E3 ubiquitin protein ligase 2 [K04678; EC 2.3.2.26]
  SIAH1 (6477): siah E3 ubiquitin protein ligase 1 [K04506; EC 2.3.2.27]
  TBC1D15 (64786): TBC1 domain family member 15 [K20168]
  PINK1 (65018): PTEN induced kinase 1 [K05688; EC 2.7.11.1]
  BNIP3 (664): BCL2 interacting protein 3 [K15464]
  BNIP3L (665): BCL2 interacting protein 3 like [K15465]
  SP1 (6667): Sp1 transcription factor [K04684]
  SRC (6714): SRC proto-oncogene, non-receptor tyrosine kinase [K05704; EC 2.7.10.2]
  TFE3 (7030): transcription factor binding to IGHM enhancer 3 [K09105]
  TP53 (7157): tumor protein p53 [K04451]
  TRAF2 (7186): TNF receptor associated factor 2 [K03173; EC 2.3.2.27]
  UBA52 (7311): ubiquitin A-52 residue ribosomal protein fusion product 1 [K02927]
  UBB (7314): ubiquitin B [K08770]
  UBC (7316): ubiquitin C [K08770]
  VCP (7415): valosin containing protein [K13525]
  RAB7A (7879): RAB7A, member RAS oncogene family [K07897; EC 3.6.5.2]
  ATG9A (79065): autophagy related 9A [K17907]
  TFEB (7942): transcription factor EB [K15590]
  MUL1 (79594): mitochondrial E3 ubiquitin protein ligase 1 [K15688; EC 2.3.2.27]
  NLRX1 (79671): NLR family member X1 [K12653]
  TBC1D17 (79735): TBC1 domain family member 17 [K19945]
  MAP1LC3B (81631): microtubule associated protein 1 light chain 3 beta [K10435]
  ULK1 (8408): unc-51 like autophagy activating kinase 1 [K21357; EC 2.7.11.1]
  TOMM40L (84134): translocase of outer mitochondrial membrane 40 like [K11518]
  MON1A (84315): MON1 vesicular trafficking associated A [K20195]
  MAP1LC3A (84557): microtubule associated protein 1 light chain 3 alpha [K10435]
  USP30 (84749): ubiquitin specific peptidase 30 [K11851; EC 3.4.19.12]
  BECN1 (8678): beclin 1 [K08334]
  SQSTM1 (8878): sequestosome 1 [K14381]
  TAX1BP1 (8887): Tax1 binding protein 1 [K21347]
  RHOT2 (89941): ras homolog family member T2 [K07871; EC 3.6.5.-]
  USP8 (9101): ubiquitin specific peptidase 8 [K11839; EC 3.4.19.12]
  EIF2AK3 (9451): eukaryotic translation initiation factor 2 alpha kinase 3 [K08860; EC 2.7.11.1]
  TOMM20 (9804): translocase of outer mitochondrial membrane 20 [K17770]
  TOMM70 (9868): translocase of outer mitochondrial membrane 70 [K17768]
  MFN2 (9927): mitofusin 2 [K06030; EC 3.6.5.-]
  USP15 (9958): ubiquitin specific peptidase 15 [K21343; EC 3.4.19.12]

Compounds on the reference map, across all species:
GDP; GTP

The pathway described above: Mitophagy - animal - Homo sapiens (human)
KEGG pathway hsa04137
Class: Cellular Processes > Transport and catabolism

Mitochondria act as the energy powerhouse of the cell, and are essential for eukaryotic cells to grow and function normally. However, deleterious byproducts of oxidative phosphorylation process called reactive oxidative species (ROS) lead to mitochondrial dysfunction. If the damage is too excessive to be repaired, such mitochondria are selectively recognized and targeted for degradation by a specific mode of autophagy, termed mitophagy. The loss of the mitochondrial membrane potential can induce mitophagy, involving the kinase PINK1 and the E3 ligase Parkin. PINK1 serves as the sensor for the mitochondrial depolarization and recruits Parkin, followed by ubiquitin-dependent recruitment of mitophagy receptors. There are also several PINK1/Parkin-independent mitophagy pathways, in which a group of LIR-containing receptors are required in response to different stimuli. Mitophagy contributes to the maintenance of a healthy mitochondrial network and the prevention of programmed cell death.

Network elements:
  PINK1-Parkin-mediated MFN2 degradation (N01052): PINK1 -> PRKN -| MFN1/2
  PINK-Parkin-mediated autophagosome formation (N01137): PINK1 -> PRKN -> (CISD1,CISD2,FAF2,FKBP8,TOMM70,HK1) == (SQSTM1,OPTN,NDP52,TAX1BP1,NBR1) == LC3
  TBK1-mediated autophagosome formation (N01140): TBK1 -> (SQSTM1,OPTN,NDP52,TAX1BP1,NBR1) == LC3-II
  PINK-Parkin-independent ubiquitin-mediated mitophagy (N01756): AMBRA1 -> PINK1 -> (PRKN,ARIH1,SIAH1,HUWE1) -> Outer_membrane_protein == (SQSTM1,OPTN,NDP52,TAX1BP1,NBR1) == LC3-II
  PINK-Parkin-independent ubiquitin-mediated mitophagy, ubiquitin E3 ligase (N01757): PINK1 -> PRKN -> Outer_membrane_protein
  INK1-Parkin-mediated MFN2 degradation, VCP-OPA1 (N01759): VCP -| MFN1/2 == OPA1
  Endosomal Rab cycles (N01760): RAB5(GDP) -- RABGEF1 -> RAB5(GTP) -- (MON1+CCZ1) -> RAB7(GTP) -- (TBC1D15,TBC1D17) -> RAB7(GDB)

Drugs:
  Inlexisertib (USAN/INN)

Related pathways:
  Autophagy - animal; Apoptosis

References:
  Pickrell AM and Youle RJ. The roles of PINK1, parkin, and mitochondrial fidelity in Parkinson's disease. Neuron 85:257-73 (2015) doi:10.1016/j.neuron.2014.12.007
  Durcan TM and Fon EA. The three 'P's of mitophagy: PARKIN, PINK1, and post-translational modifications. Genes Dev 29:989-99 (2015) doi:10.1101/gad.262758.115
  Shirihai OS et al. How mitochondrial dynamism orchestrates mitophagy. Circ Res 116:1835-49 (2015) doi:10.1161/CIRCRESAHA.116.306374
  Hamacher-Brady A and Brady NR. Mitophagy programs: mechanisms and physiological implications of mitochondrial targeting by autophagy. Cell Mol Life Sci 73:775-95 (2016) doi:10.1007/s00018-015-2087-8
  Yamano K et al. The ubiquitin signal and autophagy: an orchestrated dance leading to mitochondrial degradation. EMBO Rep 17:300-16 (2016) doi:10.15252/embr.201541486
  Yamaguchi O et al. Receptor-mediated mitophagy. J Mol Cell Cardiol 95:50-6 (2016) doi:10.1016/j.yjmcc.2016.03.010
  Roberts RF et al. Defending the mitochondria: The pathways of mitophagy and mitochondrial-derived vesicles. Int J Biochem Cell Biol 79:427-436 (2016) doi:10.1016/j.biocel.2016.07.020
  Arena G and Valente EM. PINK1 in the limelight: multiple functions of an eclectic protein in human health and disease. J Pathol 241:251-263 (2017) doi:10.1002/path.4815
